Inhibition of interleukin-6 on matrix protein production by glomerular mesangial cells and the pathway involved
Inhibition of interleukin-6 on matrix protein production by glomerular mesangial cells and the pathway involved. Sarika Chaudhari, et al. Am J Physiol Renal Physiol. 2020 Jun 1;318(6):F1478-F1488. PMC7311714, F8

Store-operated Ca2+ entry (SOCE)-induced, interleukin-6 (IL-6)-glucagon-like peptide-1 receptor (GLP-1R)-mediated suppression of extracellular matrix (ECM) deposition by mesangial cells. The simplified summary diagram depicts the pathway mobilized by activation of IL-6 signaling by Orai1-mediated SOCE in mesangial cells and the effect of IL-6 on ECM proteins. Blue arrows indicate promotion of the pathway, the red arrow indicates inhibition of the pathway, and the red dashed arrow indicates possible alternative mechanisms. sIL-6R, soluble IL-6 receptor; gp130, glycoprotein 130.

Automatic matches of the figure's words to Homo sapiens gene names (unchecked): NFKB1, RELA, RELB, REL, NFKB2, IL6, IL6ST, LRPPRC, GLP1R
